2,4-dichlorotoluene degradation

Source: MetaCyc pathway diagram

Identifier: PWY-6190

Processes:
1. NADH + 2,4-dichlorotoluene + O2 + H+ => NAD+ + (1R,2S)-4,6-dichloro-3-methylcyclohexa-3,5-diene-1,2-diol
   catalysed by: chlorobenzene dioxygenase (chlorobenzene dioxygenase terminal oxidase ferredoxin reductase subunit, chlorobenzene dioxygenase terminal oxidase small subunit, chlorobenzene dioxygenase terminal oxidass ferredoxin subunit, chlorobenzene dioxygenase terminal oxidase large subunit)
2. (1R,2S)-4,6-dichloro-3-methylcyclohexa-3,5-diene-1,2-diol + NAD+ => 4,6-dichloro-3-methylcatechol + NADH + H+
   catalysed by: TecB
3. 4,6-dichloro-3-methylcatechol + O2 => 3,5-dichloro-2-methyl-muconate + 2 H+
   catalysed by: chlorocatechol 1,2-dioxygenase
4. H+ + 3,5-dichloro-2-methyl-muconate => 3,5-dichloro-2-methyl-muconolactone
   catalysed by: chloromuconate cycloisomerase
5. 3,5-dichloro-2-methyl-muconolactone => chloride + 3-chloro-2-methyl-dienelactone + H+
6. H2O + 3-chloro-2-methyl-dienelactone => H+ + 3-chloro-2-methyl-maleylacetate
   catalysed by: dienelactone hydrolase
7. H+ + 3,5-dichloro-2-methyl-muconate => 2-(2,4-dichloro-5-oxofuran-2-yl)propanoate
   catalysed by: chloromuconate cycloisomerase
8. 2-(2,4-dichloro-5-oxofuran-2-yl)propanoate => 2-chloro-5-methyl-dienelactone + H+ + chloride
9. 2-chloro-5-methyl-dienelactone + H2O => H+ + 2-chloro-5-methyl-maleylacetate
   catalysed by: dienelactone hydrolase
